Curated chemical-gene interactions, Comparative Toxicogenomics Database
Organism: Rattus norvegicus

The compound results in decreased expression of protein:
- Mmp9, Ppara (PMID 28648635)

Interactions in context:
- the compound inhibits the reaction [Streptozocin results in increased expression of CCN2 protein] (PMID 28648635, 34175429)
- the compound inhibits the reaction [Streptozocin results in increased expression of MMP9 protein] (PMID 28648635)
- the compound inhibits the reaction [Rotenone results in decreased expression of NEFL mRNA] (PMID 31969611)
- the compound inhibits the reaction [Streptozocin results in increased expression of PPARA protein] (PMID 28648635)
- the compound inhibits the reaction [Streptozocin results in decreased expression of SOD2 protein] (PMID 34175429)

Effects on cell and tissue processes:
- the compound inhibits the reaction [Glycochenodeoxycholic Acid results in increased apoptotic process], in Hepatocytes (PMID 12006578)
- the compound inhibits the reaction [Streptozocin results in increased lipid oxidation], in Heart (PMID 28648635)
- the compound inhibits the reaction [[Streptozocin results in increased lipid oxidation] which results in increased abundance of Thiobarbituric Acid Reactive Substances], in Heart (PMID 28648635)
- the compound inhibits the reaction [Streptozocin results in increased positive regulation of nitric oxide biosynthetic process], in Heart (PMID 28648635)
- the compound inhibits the reaction [Streptozocin results in increased positive regulation of nitric oxide biosynthetic process], in Placenta (PMID 34175429)
- the compound inhibits the reaction [Streptozocin results in increased protein oxidation], in Heart (PMID 28648635)
- the compound inhibits the reaction [Streptozocin results in increased protein oxidation], in Placenta (PMID 34175429)
- the compound inhibits the reaction [[Streptozocin results in increased protein oxidation] which results in increased abundance of 3-nitrotyrosine], in Placenta (PMID 34175429)

Compound: idebenone (MeSH C036619)
